Reaction: H2O + NADP+ + L-Glyceraldehyde 3-phosphate <-> H+ + NADPH + 3-Phospho-L-glycerate (SABIO-RK)

Streptococcus mutans: glyceraldehyde-3-phosphate dehydrogenase (NADP+) (EC 1.2.1.9).
  H2O + L-Glyceraldehyde 3-phosphate + NADP+ => NADPH + H+ + 3-Phospho-L-glycerate; rate law Michaelis-Menten; pH 8.25, 30 °C; Km(L-Glyceraldehyde 3-phosphate) 0.00029 M, concentration(unknown compound) 0.0005 mg/ml, Vmax 0.0003833 mol s^-1 g^-1, concentration(NADP+) 0.001 M, concentration(L-Glyceraldehyde 3-phosphate) 0.0001 to 0.002 M